EPG5 (Homo sapiens): relations recorded in Comparative Toxicogenomics Database
This database curates links between chemicals and genes. Its gene-to-gene pairs are inferred by rule, often only because both genes are linked to the same chemical, so the cited papers may not show a direct effect.

EPG5 has its state changed by AQP7 [PMID 11972053, 32406909]; AQP9 [PMID 11972053, 19341753, 32406909]; AS3MT [PMID 28537708, 32406909]; CTSL [PMID 23968587, 32406909]; GSTO1 [PMID 16930657, 32406909]; PNP [PMID 12928150, 19248796, 32406909]; SLCO1B1 [PMID 16479312, 32406909].
EPG5 is affected by (-)-demecolcine [PMID 23649840]; (-)-epigallocatechin 3-gallate [PMID 22079256]; 8-Br-cAMP [PMID 20147733]; Aflatoxin B2 alpha [PMID 30157460]; Copper [PMID 20971185]; Lactic Acid [PMID 30851411]; Vincristine [PMID 23649840]; Zinc deficiency [PMID 18593933]; aflatoxin B1 [PMID 30157460]; all-trans-retinoic acid [PMID 33167477]; aristolochic acid A [PMID 33212167]; arsenite(3-) [PMID 32406909]; benzo[a]pyrene [PMID 27901495, 30157460]; benzo[e]pyrene [PMID 30157460]; bisphenol A [PMID 29027980, 31601247, 33670352]; butanal [PMID 26079696]; caffeine [PMID 35688186]; ethyl methanesulfonate [PMID 23649840]; formaldehyde [PMID 23649840]; fulvestrant [PMID 31601247]; hydrogen peroxide [PMID 18951874]; methapyrilene [PMID 30157460]; methyl methanesulfonate [PMID 23649840]; potassium chromate [PMID 22079256]; sunitinib [PMID 31533062].
EPG5 is affected by theophylline [PMID 18951874]; trichostatin A [PMID 28542535]; urethane [PMID 28818685].
EPG5 is in a complex with G3BP1.